Organism: Homo sapiens

Regulation collected from pathway and interaction resources:
1. AR (Androgen receptor) regulates transcription of [this gene product] [HTRIdb; PMID 20610535]

Intercellular roles and location: intracellular, receptor

Target: OGFRL1
Identifier: Q5TC84
Protein name: Opioid growth factor receptor-like protein 1